Photosynthesis (pae00195)

Organism: Pseudomonas aeruginosa PAO1
Source: PAMDB

Proteins
ATP synthase subunit alpha (atpA, PA5556); ATP synthase subunit beta (atpD, PA5554); Flagellum-specific ATP synthase (fliI, PA1104)

Metabolites
ADP; Adenosine triphosphate; Hydrogen ion; NADP; NADPH; Phosphate; Water